Deciphering the nature of the coral–Chromera association
Deciphering the nature of the coral–Chromera association. Amin R Mohamed, et al. ISME J. 2018 Mar;12(3):776-790. PMC5864212, F6

Upon phagocytosis, the phagosome acquires the GTPase Rab5 via fusion with early endosomes. The Rab5 effector ALS2 was also upregulated. Rab5 acts to recruit phosphatidylinositol-3-kinase (PI3K), which generates phosphatidylinositol-3-phosphate (PI3P) and recruits early endosomal antigen (EEA1) from endosomes. EEA1 is a Rab5 effector protein and its upregulation triggers fusion of the phagosome with a late endosome. During the phagosome maturation process, Rab7 replaces Rab5 and the intermediate phagosome fuses with late endosomal vesicles, acquiring a suite of proteins that includes the proton-ATPase pump (V-ATPase), lysosome-associated membrane glycoprotein 1 (LAMP1), CD63, and lysosomal hydrolases. Vacuoles containing Chromera fuse with late endosomes/lysosomes as indicated by the upregulation of genes encoding Rab7, LAMP1, and CD63 (plus late endosomal/ lysosomal adapter, SNAP-associated protein and vesicle-associated membrane protein 7 (VAMP7) “not shown”). The observed upregulation of the lysosomal V-ATPase signals the formation of phagolysosomes, which are typically rich in hydrolytic enzymes and have an extremely low pH, presumably in order to eliminate Chromera. Genes in red text are downregulated, while those in blue are upregulated

Candidate Homo sapiens genes, from OCR of the figure and alias matching: ALS2, EEA1, CD63, LAMP1
Candidate Mus musculus genes, from OCR of the figure and alias matching: Als2, Eea1, Rab7, Cd63, Lamp1
